Organism: Homo sapiens
Source: PhosphoSitePlus regulatory sites

Modified sites with a known effect (1):
- S15 phosphorylation: SEKRKQIsVRGLAGL | process: signaling pathway regulation | note: regulation of glycogen synthesis via R3F-PP1 signaling in astrocytoma cells | PMID 21668450

Protein: PYGB (glycogen phosphorylase B)
Protein type: Carbohydrate Metabolism - starch and sucrose; EC 2.4.1.1; Kinase, other; Phosphorylase; Transferase
UniProt: P11216
